Candidate Homo sapiens genes, from OCR of the figure and alias matching: CX3CR1, TF, MYD88, TLR4

Caption: Dual mechanisms of microbial direct translocation and remote regulation in PDAC progression. (A) Direct translocation to the pancreas. Gut microbiota, potentially originating from the oral microbiome, can reach the pancreas through two principal routes: direct translocation across the disrupted gut barrier, or non-inflammatory uptake by CX3CR1+ mononuclear phagocytes that engulf gut microbes and transport the gut microbes to mesenteric lymph nodes, enabling subsequent migration to the pancreas via lymphatic drainage. These findings reveal an “oral-gut-pancreas” microbial transmission axis and microorganisms that translocate to the pancreas participate in local immune modulation and TME remodeling, driving PDAC progression. (B) Remote regulation of pancreatic TME. ①: Microbial signals can remotely reprogram target gene expression via transcription factors, upregulating multiple oncogenes and survival-associated genes. ②: Microbiota-derived metabolites suppress intratumoral NK cell infiltration and activation. ③: Gut dysbiosis in PDAC perturbs bile acid metabolism, leading to elevated circulating bile acids that activate bile acid receptors on tumor cells. ④: Depletion of beneficial microbiota-produced SCFAs results in the impairment of CD8+ T cell responses, weakening anti-tumor immunity. ⑤: LPS, a pro-inflammatory component of Gram-negative bacterial cell walls, enhances tumor cell invasiveness through the activation of the TLR4/MyD88 signaling pathway. The aforementioned mechanisms collectively promote PDAC progression. CX3CR1, C-X3-C motif chemokine receptor 1; LPS, lipopolysaccharide; MyD88, myeloid differentiation primary response 88; NK, natural killer; PDAC, pancreatic ductal adenocarcinoma; SCFAs, short-chain fatty acids; TLR4, Toll-like receptor 4; TME, tumor microenvironment. The scientific illustrations in this manuscript were created with MedPeer (medpeer.cn)
Paper: Gut microbiota and pancreatic cancer: tumorigenesis, progression, and clinical applications. Chuxiong Cheng, et al. Cancer Biol Med. 2026 May 15;23(5). PMC13244306, F3
Pathway figure: Dual mechanisms of microbial direct translocation and remote regulation in PDAC progression
